neolactotriaosylceramide beta-1,4-galactosyltransferase
Rhea reaction RHEA:31499

Enzyme classification: EC 2.4.1.275, neolactotriaosylceramide beta-1,4-galactosyltransferase
Equation: a beta-D-GlcNAc-(1->3)-beta-D-Gal-(1->4)-beta-D-Glc-(1<->1)-Cer(d18:1(4E)) + UDP-alpha-D-galactose = a neolactoside nLc4Cer(d18:1(4E)) + UDP + H(+)
Participants:
- a beta-D-GlcNAc-(1->3)-beta-D-Gal-(1->4)-beta-D-Glc-(1<->1)-Cer(d18:1(4E)) [N-acetyl-β-D-glucosaminyl-(1→3)-β-D-galactosyl-(1→4)-β-D-glucosylceramide(d18:1(4E))]: CHEBI:17103; formula C39H69N2O18R, charge 0; SMILES *C(=O)N[C@@H](CO[C@@H]1O[C@H](CO)[C@@H](O[C@@H]2O[C@H](CO)[C@H](O)[C@H](O[C@@H]3O[C@H](CO)[C@@H](O)[C@H](O)[C@H]3NC(C)=O)[C@H]2O)[C@H](O)[C@H]1O)[C@H](O)/C=C/CCCCCCCCCCCCC
- UDP-alpha-D-galactose [UDP-α-D-galactose(2−)]: CHEBI:66914; formula C15H22N2O17P2, charge -2; SMILES O=c1ccn([C@@H]2O[C@H](COP(=O)([O-])OP(=O)([O-])O[C@H]3O[C@H](CO)[C@H](O)[C@H](O)[C@H]3O)[C@@H](O)[C@H]2O)c(=O)[nH]1
- a neolactoside nLc4Cer(d18:1(4E)) [β-D-galactosyl-(1→4)-N-acetyl-β-D-glucosaminyl-(1→3)-β-D-galactosyl-(1→4)-β-D-glucosylceramide]: CHEBI:17006; formula C45H79N2O23R, charge 0; SMILES [1*]C(=O)N[C@@H](CO[C@@H]1O[C@H](CO)[C@@H](O[C@@H]2O[C@H](CO)[C@H](O)[C@H](O[C@@H]3O[C@H](CO)[C@@H](O[C@@H]4O[C@H](CO)[C@H](O)[C@H](O)[C@H]4O)[C@H](O)[C@H]3NC(C)=O)[C@H]2O)[C@H](O)[C@H]1O)[C@H](O)/C=C/CCCCCCCCCCCCC
- UDP [UDP(3−)]: CHEBI:58223; formula C9H11N2O12P2, charge -3; SMILES O=c1ccn([C@@H]2O[C@H](COP(=O)([O-])OP(=O)([O-])[O-])[C@@H](O)[C@H]2O)c(=O)[nH]1
- H(+) [hydron]: CHEBI:15378; formula H, charge 1; SMILES [H+]
Reaction SMILES (left to right): *C(=O)N[C@@H](CO[C@@H]1O[C@H](CO)[C@@H](O[C@@H]2O[C@H](CO)[C@H](O)[C@H](O[C@@H]3O[C@H](CO)[C@@H](O)[C@H](O)[C@H]3NC(C)=O)[C@H]2O)[C@H](O)[C@H]1O)[C@H](O)/C=C/CCCCCCCCCCCCC.O=C1C=CN([C@@H]2O[C@H](COP(=O)([O-])OP(=O)([O-])O[C@H]3O[C@H](CO)[C@H](O)[C@H](O)[C@H]3O)[C@@H](O)[C@H]2O)C(=O)N1>>[1*]C(=O)N[C@@H](CO[C@@H]1O[C@H](CO)[C@@H](O[C@@H]2O[C@H](CO)[C@H](O)[C@H](O[C@@H]3O[C@H](CO)[C@@H](O[C@@H]4O[C@H](CO)[C@H](O)[C@H](O)[C@H]4O)[C@H](O)[C@H]3NC(C)=O)[C@H]2O)[C@H](O)[C@H]1O)[C@H](O)/C=C/CCCCCCCCCCCCC.O=C1C=CN([C@@H]2O[C@H](COP(=O)([O-])OP(=O)([O-])[O-])[C@@H](O)[C@H]2O)C(=O)N1.[H+]
Status: approved, chemically balanced.
Cross-references: MetaCyc RXN-12229; KEGG R05977; KEGG R09755
Specific form of: beta-D-GlcNAc-(1->3)-beta-D-Gal-(1->4)-beta-D-Glc-(1<->1)-ceramide + UDP-alpha-D-galactose = a neolactoside nLc4Cer + UDP + H(+) (RHEA:61060)

Enzymes curated in Swiss-Prot (14 proteins, 6 organisms):
- Bos taurus (Bovine): B4GALT1, Beta-1,4-galactosyltransferase 1 (P08037; physiological direction left-to-right; experimental; PMID:9405390); B4GALT3, Beta-1,4-galactosyltransferase 3 (Q5EA87; physiological direction left-to-right; by similarity)
- Homo sapiens (Human): B4GALT3, Beta-1,4-galactosyltransferase 3 (O60512; physiological direction left-to-right; experimental; PMID:9405390); B4GALT4, Beta-1,4-galactosyltransferase 4 (O60513; physiological direction left-to-right; experimental; PMID:9792633); B4GALT1, Beta-1,4-galactosyltransferase 1 (P15291; physiological direction left-to-right; by similarity)
- Cricetulus griseus (Chinese hamster) (Cricetulus barabensis griseus): B4GALT4, Beta-1,4-galactosyltransferase 4 (Q80WN7; physiological direction left-to-right; by similarity); B4GALT3, Beta-1,4-galactosyltransferase 3 (Q80WN8; physiological direction left-to-right; by similarity)
- Mus musculus (Mouse): B4galt1, Beta-1,4-galactosyltransferase 1 (P15535; physiological direction left-to-right; by similarity); B4galt3, Beta-1,4-galactosyltransferase 3 (Q91YY2; physiological direction left-to-right; by similarity); B4galt4, Beta-1,4-galactosyltransferase 4 (Q9JJ04; physiological direction left-to-right; by similarity)
- Pongo abelii (Sumatran orangutan) (Pongo pygmaeus abelii): B4GALT3, Beta-1,4-galactosyltransferase 3 (Q5NVN3; physiological direction left-to-right; by similarity)
- Rattus norvegicus (Rat): B4galt1, Beta-1,4-galactosyltransferase 1 (P80225; physiological direction left-to-right; by similarity); B4galt4, Beta-1,4-galactosyltransferase 4 (Q66HH1; physiological direction left-to-right; by similarity); B4galt3, Beta-1,4-galactosyltransferase 3 (Q6P768; physiological direction left-to-right; by similarity)

Literature: PMID:9405390, PMID:9792633
